DUMP biosynthesis in Haemophilus influenzae (strain ATCC 51907 / DSM 11121 / KW20 / Rd)

Class: Pyrimidine metabolism

Sub-pathway: dUMP from dCTP (dUTP route)
Step 1 of 2: dCTP deaminase, gene dcd (HI_0133), UniProt P44534, EC 3.5.4.13
  dCTP + H2O + H(+) = dUTP + NH4(+) [RHEA:22680]
  Evidence for the pathway: by sequence model
Step 2 of 2: Deoxyuridine 5'-triphosphate nucleotidohydrolase, gene dut (HI_0954), UniProt P43792, EC 3.6.1.23
  dUTP + H2O = dUMP + diphosphate + H(+) [RHEA:10248]
  Cofactors: Mg(2+)
  Evidence for the pathway: by sequence model
